D1Ertd622e: innate immunity interactions
Curated in InnateDB. Organism: Mus musculus.

Stat4 interacts with D1Ertd622e (transcriptional regulation; D1Ertd622e dna). chromatin immunoprecipitation array, CD4-positive helper T cell, PMID 19710469